Pathway figure: Summary of the different therapeutics applied in aGVHD treatment
Paper: Current Preventions and Treatments of aGVHD: From Pharmacological Prophylaxis to Innovative Therapies. Sina Naserian, et al. Front Immunol. 2020;11:607030. PMC7773902, F2
Candidate Homo sapiens genes, from OCR of the figure and alias matching: APC, MSC, CTLA4, CD52

Caption: A summary of the different therapeutics applied in aGVHD treatment. This schematic depicts a summary of recent therapeutics that has been developed to control GVHD. Therapeutic approaches are divided to pharmacological drugs mostly aiming to target a signaling pathway or cellular therapy that renders vaster regulatory effects.
